Casini2022 - genome scale metabolic model (iMTD22IC) of Methanothermobacter thermautotrophicus Delta H (BioModels MODEL2211290001): Amino Acids (Methionine, Homocysteine)
Organism: Methanothermobacter thermautotrophicus str. Delta H
1 reaction and 2 genes.

reaction | equation | compartment | EC | gene rule | PMID
biosynthesis of homocysteine from aspartate semialdehyde and hydrogen sulfide | L-Aspartate 4-semialdehyde + Hydrogen sulfide + reduced ferredoxin + 3 Intracellular proton, H+_c -> H2O + L-Homocysteine + oxidized ferredoxin | cytosol | - | ISG35_04015 and ISG35_04010 | -